SPRY4: innate immunity interactions
Curated in InnateDB. Organism: Homo sapiens.

- RAF1 physically interacts with SPRY4 (physical interaction). affinity chromatography technology, PMID 12717443; coimmunoprecipitation, kidney cell line, PMID 12717443; gst pull down, PMID 12717443
- SPRY4 interacts with SPRY2 (physical association; SPRY4 as self, SPRY2 as self). anti tag coimmunoprecipitation, epithelial cell, embryonic kidney cell line, PMID 16339969; affinity chromatography technology, PMID 15004239